MNXR196446: oxaloglycolate reductase (decarboxylating)

Reaction: (R)-glycerate (MNXM1136254) + NAD(P) (MNXM137) + CO2 (MNXM13) = Oxaloglycolate (MNXM1369025) + NAD(P)H (MNXM162231)
Not balanced or not checked.
EC numbers: 1.1.1.92 (oxaloglycolate reductase (decarboxylating))

The same reaction in each source database:
- ModelSEED rxn16893 (oxaloglycolate reductase (decarboxylating); 1.1.1.92-RXN.c; D-glycerate:NAD(P)+ oxidoreductase (carboxylating)): CO2 + Glycerate + NAD-P-OR-NOP = 2 H+ + Oxaloglycolate + NADH-P-OR-NOP
